Organism: Prochlorococcus marinus (strain AS9601)

Sub-pathway: (R)-lactate from methylglyoxal
Step 2 of 2: Hydroxyacylglutathione hydrolase, gene gloB (A9601_06151), UniProt A2BQ40, EC 3.1.2.6
  an S-(2-hydroxyacyl)glutathione + H2O = a 2-hydroxy carboxylate + glutathione + H(+) [RHEA:21864]
  Cofactors: Zn(2+)
  Function: Thiolesterase that catalyzes the hydrolysis of S-D-lactoyl-glutathione to form glutathione and D-lactic acid.
  Evidence for the pathway: by sequence model

Pathway: methylglyoxal degradation (secondary metabolite metabolism) in Prochlorococcus marinus (strain AS9601).
